Sulfite reductase [NADPH] flavoprotein alpha-component (cysJ, b2764, UniProt P38038); also called SiR-FP

Organism: Escherichia coli K-12 MG1655
EC: 1.8.1.2
General function: Involved in sulfite reductase (NADPH) activity
Specific function: Component of the sulfite reductase complex that catalyzes the 6-electron reduction of sulfite to sulfide. This is one of several activities required for the biosynthesis of L- cysteine from sulfate. The flavoprotein component catalyzes the electron flow from NADPH -> FAD -> FMN to the hemoprotein component

Reactions
3 NADPH + 5 Hydrogen ion + Sulfite => Hydrogen sulfide + 3 Water + 3 NADP
Sulfite + 3 NADPH + 5 Hydrogen ion => 3 Water + NADP + Hydrogen sulfide
Sulfide + Water + 3 NADP => Sulfite + 3 NADPH
Riboflavin + NADPH + 2 Hydrogen ion => Riboflavin reduced + NADP
FAD + Hydrogen ion + NADPH => FADH2 + NADP

Metabolites
FAD; FADH2; Flavin Mononucleotide; FMNH; Hydrogen ion; Hydrogen sulfide; NADP; NADPH; Reduced riboflavin; Riboflavin; Sulfide; Sulfite; Water

Gene Ontology
Function: binding; catalytic activity; cation binding; FMN binding; ion binding; iron ion binding; metal ion binding; nucleotide binding; oxidoreductase activity; oxidoreductase activity, acting on a sulfur group of donors, NAD or NADP as acceptor; oxidoreductase activity, acting on NADH or NADPH; sulfite reductase (NADPH) activity; transition metal ion binding
Process: cellular amino acid and derivative metabolic process; cellular amino acid metabolic process; cellular metabolic process; cysteine biosynthetic process; metabolic process; oxidation reduction; sulfate assimilation; sulfur amino acid biosynthetic process; sulfur amino acid metabolic process; sulfur metabolic process

References
PMID 9278503, PMID 11888295, PMID 10455035, PMID 9153434, PMID 7589518, PMID 7657631, PMID 10860732, PMID 16738553, PMID 2550423, PMID 2670946, PMID 15966732, PMID 9618257, PMID 10984484, PMID 9558350